m-xylene degradation (anaerobic)

Organisms with evidence: Aromatoleum toluolicum
Source: MetaCyc
The source copy stores no step order; order and directions below are inferred from shared metabolites.

Identifier: PWY-142
Synonyms: anaerobic m-xylene oxidation; anaerobic m-xylene degradation
Pathway class: Aromatic Compound Degradation
Expected taxonomic range: Pseudomonadota

Reactions in order:
1. (3-methylbenzyl)succinyl-CoA + an oxidized unknown electron carrier => (3-methylphenyl)itaconyl-CoA + a reduced unknown electron carrier (RXN-944)
   no enzyme is linked to this step in the database
   follows step 4
2. H2O + (3-methylphenyl)itaconyl-CoA + an oxidized unknown electron carrier + coenzyme A => 3-methylbenzoyl-CoA + a reduced unknown electron carrier + succinyl-CoA (RXN-945)
   no enzyme is linked to this step in the database
3. 1,3-dimethylbenzene + fumarate => (3-methylbenzyl)succinate (RXN-942)
   enzyme: (3-methylbenzyl)succinate synthase [Azoarcus sp. T], encoded by bssA (Q8VPT7) + bssB (Q8VPT6) + bssC (Q8VPT8)
4. (3-methylbenzyl)succinate + succinyl-CoA => (3-methylbenzyl)succinyl-CoA + succinate (RXN-943)
   no enzyme is linked to this step in the database
   follows step 2

Genes (3): bssA, bssB, bssC
